Relations of Homo sapiens LEF1 in Comparative Toxicogenomics Database, through Pathway Commons
Gene-to-gene relations here were derived automatically, often by joining two papers through a shared chemical. They need not mean that one gene acts on the other.

LEF1 has its expression controlled by ARL6 [PMID 32522577]; BDNF [PMID 33713149]; BMP4 [PMID 34480604]; DKK1 [PMID 29163160]; EGF [PMID 34480604]; FGF1 [PMID 34480604]; FGF2 [PMID 34480604]; FGF9 [PMID 34480604]; GDNF [PMID 33713149]; HGF [PMID 34480604]; INHBA [PMID 34480604]; NOG [PMID 27188386]; PLAUR; TGFB1 [PMID 30165855]; TGFB3 [PMID 33713149]; WNT1 [PMID 30171970]; WNT3A [PMID 34480604].
LEF1 has its state changed by CYP2D6 [PMID 21402134, 28886972]; CYP2E1 [PMID 15051535, 28886972]; CYP3A4 [PMID 21402134, 28886972]; CYP3A5 [PMID 21402134, 28886972]; HDAC6 [PMID 22552774]; MPO [PMID 1666626, 28886972].
LEF1 is affected by 1,8-cineole [PMID 36331666]; 17beta-estradiol [PMID 30165855]; 2,3,7,8-tetrachlorodibenzodioxine [PMID 17586704, 19933214, 23152189]; 3',5'-cyclic AMP [PMID 33713149]; 5-aza-2'-deoxycytidine [PMID 19387464]; 8-Br-cAMP [PMID 22079614]; Butylbenzyl phthalate [PMID 22552774]; Butylparaben [PMID 17121429]; CGP 52608 [PMID 28238834]; CHIR 99021 [PMID 34480604]; Glucose [PMID 29163160]; L-ascorbic acid [PMID 33713149, 34480604]; L-ascorbic acid 2-phosphate [PMID 34480604]; LY294002 [PMID 31601058]; Lactic Acid [PMID 30851411]; N-methyl-4-phenylpyridinium [PMID 24810058]; Resveratrol [PMID 21188121]; XAV939 [PMID 34480604]; acrylamide [PMID 30807115, 32763439]; adenosine [PMID 34070360]; aflatoxin B1 [PMID 27153756]; aristolochic acid A [PMID 33212167]; arotinoid acid [PMID 34480604]; arsenite(3-) [PMID 23974009]; atrazine [PMID 22378314].
LEF1 is affected by benzo[a]pyrene [PMID 22316170, 27901495, 30157460, 32234424]; benzo[e]pyrene [PMID 30157460]; cadmium atom [PMID 32522577, 35301059]; casticin [PMID 27862857]; cordycepin [PMID 34070360]; cortisol [PMID 34480604]; deguelin [PMID 33512557]; diallyl disulfide [PMID 36758788]; dibutyl phthalate [PMID 22552774]; dorsomorphin [PMID 27188386]; doxorubicin [PMID 29803840]; endosulfan [PMID 22677888]; entinostat [PMID 27188386]; etacrynic acid [PMID 20011538]; hydralazine [PMID 17183730]; hydroquinone [PMID 28886972]; isoorientin [PMID 34019859]; loliolide [PMID 31601058]; lovastatin [PMID 17234346]; methapyrilene [PMID 30157460]; methylisothiazolinone [PMID 31629900]; methylmercury chloride [PMID 28001369]; methylparaben [PMID 17121429]; nickel atom [PMID 24768652, 25583101]; ouabain [PMID 28795476].
LEF1 is affected by paracetamol [PMID 17093179]; paraquat; quercetin [PMID 22511755]; quercitrin [PMID 25193878]; silicon dioxide [PMID 27095093]; sulindac [PMID 11751639]; sunitinib [PMID 31533062]; tamoxifen [PMID 15590111]; thymoquinone [PMID 32112862]; trichostatin A [PMID 18538736, 22552774, 24935251, 26272509, 27188386]; valproic acid [PMID 17183730, 23179753, 29154799].
LEF1 is in a complex with CTNNB1 [PMID 11212302, 11751639, 14681455, 17113388, 19136966, 21075118 and 1 more]; RORA; TCF4; VIM.